MRPL12: pathway-derived functional interactions
Reactome functional interaction network. Organism: Homo sapiens.

MRPL12 is acted on by [catalysis, same complex, shared input] AURKAIP1, CHCHD1, DAP3, ERAL1, KGD4, MRPS10, MRPS11, MRPS12, MRPS14, MRPS15, MRPS16, MRPS17, MRPS18A, MRPS18B, MRPS18C, MRPS2, MRPS21, MRPS22, MRPS23, MRPS24, MRPS25, MRPS26, MRPS27, MRPS28, MRPS30, MRPS31, MRPS33, MRPS34, MRPS35, MRPS5, MRPS6, MRPS7, MRPS9, PTCD3.
MRPL12 is acted on by [catalysis, shared input] MTIF2, MTIF3.
MRPL12 is functionally linked, without direction, to [same complex, shared input] GFM1, GFM2, LONP1, MRPL58, MRRF, MTRF1L, TUFM.
MRPL12 is functionally linked, without direction, to [same complex] GADD45GIP1, MRPL1, MRPL10, MRPL11, MRPL13, MRPL14, MRPL15, MRPL16, MRPL17, MRPL18, MRPL19, MRPL2, MRPL20, MRPL21, MRPL22, MRPL23, MRPL24, MRPL27, MRPL28, MRPL3, MRPL30, MRPL32, MRPL33, MRPL34, MRPL35, MRPL36, MRPL37, MRPL38, MRPL39, MRPL4, MRPL40, MRPL41, MRPL42, MRPL43, MRPL44, MRPL45, MRPL46, MRPL47, MRPL48, MRPL49, MRPL50, MRPL51, MRPL52, MRPL53, MRPL54, MRPL55, MRPL57, MRPL9, OXA1L.